Thallium chloride
KEGG compound C15226
Also called: Thallous chloride

Properties
  Formula: TlCl
  Exact mass: 239.9433
  Mol weight: 239.84

Cross-references
  CAS: 7791-12-0
  PubChem: 17396223
  ChEBI: 37117
  NIKKAJI: J44.223B
